MNXR193709: reaction in the MetaNetX namespace

Reaction: GDP + alpha-D-Man-(1->2)-alpha-D-Man-(1->3)-alpha-D-GalNAc-PP-Und + H(+) = GDP-alpha-D-mannose + alpha-D-mannosyl-(1->3)-N-acetyl-alpha-D-galctosaminyl-1-diphospho-di-trans,octa-cis-undecaprenol
Mass and charge balanced.
Compounds:
- GDP (MNXM1103285; chebi:58189), C10H12N5O11P2, charge -3, SMILES NC1=NC2=C(N=CN2[C@@H]2O[C@H](COP(=O)([O-])OP(=O)([O-])[O-])[C@@H](O)[C@H]2O)C(=O)N1
- alpha-D-Man-(1->2)-alpha-D-Man-(1->3)-alpha-D-GalNAc-PP-Und (MNXM1132765; metacycM:CPD-24148), C75H123NO22P2, charge -2, SMILES CC(=O)N[C@H]1[C@@H](OP(=O)([O-])OP(=O)([O-])OC/C=C(/C)CC/C=C(/C)CC/C=C(/C)CC/C=C(/C)CC/C=C(/C)CC/C=C(/C)CC/C=C(/C)CC/C=C(/C)CC/C=C(\C)CC/C=C(\C)CCC=C(C)C)O[C@H](CO)[C@H](O)[C@@H]1O[C@H]1O[C@H](CO)[C@@H](O)[C@H](O)[C@@H]1O[C@H]1O[C@H](CO)[C@@H](O)[C@H](O)[C@@H]1O
- H(+) (MNXM1; mnx:PROTON), H, charge 1, SMILES [H+]
- GDP-alpha-D-mannose (MNXM1104188; chebi:57527), C16H23N5O16P2, charge -2, SMILES NC1=NC2=C(N=CN2[C@@H]2O[C@H](COP(=O)([O-])OP(=O)([O-])O[C@H]3O[C@H](CO)[C@@H](O)[C@H](O)[C@@H]3O)[C@@H](O)[C@H]2O)C(=O)N1
- alpha-D-mannosyl-(1->3)-N-acetyl-alpha-D-galctosaminyl-1-diphospho-di-trans,octa-cis-undecaprenol (MNXM1128596; chebi:167140), C69H113NO17P2, charge -2, SMILES CC(=O)N[C@H]1[C@@H](OP(=O)([O-])OP(=O)([O-])OC/C=C(/C)CC/C=C(/C)CC/C=C(/C)CC/C=C(/C)CC/C=C(/C)CC/C=C(/C)CC/C=C(/C)CC/C=C(/C)CC/C=C(\C)CC/C=C(\C)CCC=C(C)C)O[C@H](CO)[C@H](O)[C@@H]1O[C@H]1O[C@H](CO)[C@@H](O)[C@H](O)[C@@H]1O
EC numbers: 2.4.1

The same reaction in each source database:
- MetaCyc RXN-22167: GDP-alpha-D-mannose + alpha-D-Man-(1->3)-alpha-D-GalNAc-PP-Und => GDP + alpha-D-Man-(1->2)-alpha-D-Man-(1->3)-alpha-D-GalNAc-PP-Und + H+
